Functional analysis of IRF5 pathway
RNAi Screen and Proteomics Reveal NXF1 as a Novel Regulator of IRF5 Signaling. Bishi Fu, et al. Sci Rep. 2017;7:2683. PMC5457443, F6

Functional analysis of IRF5 pathway. (a) STRING analysis of the validated RNAi hits. Medium confidence (0.4) of STRING was adopted. Pathways of innate immunity and proteasome are indicated by red dashed circle. (b) Negative log2 (p values) of enriched terms according to the GO of the cellular pathways.

Text mining of the figure suggests these Homo sapiens genes: GPR132, NXF1, TACR3, TMPRSS2, PFKM, GPR85, KCNN2, HUWE1, GPS1, RNF26, CUL2, MAP2K2, DHX58, MRGPRG, FBXO34, CNGA1, RIPK2, MMP24, RNF39, UBE2T, CBLL1, CDK17, ASB11, MMP11, ENPP7, IRF5, GRID2
Text mining of the figure suggests these Mus musculus genes: Gpr132, Nxf1, Tacr3, Tmprss2, Pfkm, Gpr85, Kcnn2, Huwe1, Gps1, Rnf26, Cul2, Psmb6, Map2k2, Dhx58, Mrgprg, Fbxo34, Cnga1, Ripk2, Psmb1, Psmb4, Mmp24, Rnf39, Ube2t, Psma1, Cbll1, Cdk17, Asb11, Mmp11, Enpp7, Irf5, Grid2
